Organism: Mus musculus

Ligands in cell-cell communication lists:
Calcidiol: listed by MEBOCOST; metabolite transporter

Receptor: Gc
Protein name: Vitamin D-binding protein